Pathway figure: Negative and positive regulators of IL-4 and IL-13 signaling:
Paper: Modulation of IL-4/IL-13 cytokine signaling in the context of allergic disease. Archana Shankar, et al. J Allergy Clin Immunol. ;150(2):266-276. PMC9371363, F2
Possible Homo sapiens genes, matched automatically to the figure's text: IL4R, STAT6, JAK3, ARG1, PARP14, JAK1, IRS1, SOCS1, SOCS3, PARP1, IL13RA1, TYK2, JAK2, STAT3, IL17RC, TRAF6

Caption: IL-13 and IL-4 signaling intermediates and receptors are marked in black and grey. Negative regulators (marked in red circles and red lines) of IL-4/13 signaling (SOCS proteins, protein tyrosine phosphatases) function by inhibiting JAK kinase activity, targeting activated signaling intermediates for proteolysis, and removing phosphate groups from activated signaling intermediates. Positive regulators (marked in green circles and green arrows) of IL-4/13 signaling pathway (PARP proteins, cAMP, S1P2 and IL-17A) facilitate efficient STAT6 DNA binding, protect STAT6 from proteolytic degradation, enhance STAT6 phosphorylation, enhance IL-4-induced gene expression through recruitment of C/EBPβ, and suppress SOCS3-mediated inhibition.
